slc30a8 (ZFIN:ZDB-GENE-060315-10)
GO-CAM causal activity model. Organism: Danio rerio.

Annotated activities:
- slc30a8 acts causally upstream of or within zinc ion transport [PMID 16500426]
- slc30a8 acts causally upstream of or within type B pancreatic cell development [PMID 26963759]
- slc30a8 acts causally upstream of or within endocrine pancreas development [PMID 26963759]
- slc30a8 acts causally upstream of or within glucose homeostasis [PMID 26963759]
- slc30a8 has zinc ion transmembrane transporter activity [PMID 16500426]